Candidate Homo sapiens genes, from OCR of the figure and alias matching: ADH5, ADH1A, ADH1B, ADH1C, ADH4, ADH6, ADH7, ADHFE1, ALDH2, ALDH1A1, ALDH3A1, ALDH1A3, ALDH3B1, ALDH9A1, ALDH3A2, ALDH7A1, ALDH5A1, ALDH1A2

Caption: The metabolism of beverage alcohol (i.e., ethanol) by the alcohol dehydrogenase (ADH) pathway.
Paper: Oxidative Stress and Alcoholic Liver Disease. Jose C. Fernández-Checa, et al. Alcohol Health Res World. 1997;21(4):321-324. PMC6827680, Figure 2
Pathway figure: Metabolism of beverage alcohol
